WIF1 (Homo sapiens): relations recorded in Comparative Toxicogenomics Database
This database curates links between chemicals and genes. Its gene-to-gene pairs are inferred by rule, often only because both genes are linked to the same chemical, so the cited papers may not show a direct effect.

WIF1 has its expression controlled by MIR31 [PMID 28193462]; NOG [PMID 27188386].
WIF1 is affected by 2,3,7,8-tetrachlorodibenzodioxine [PMID 21296121, 24928892]; 3-isobutyl-1-methyl-7H-xanthine [PMID 16997883]; 5-aza-2'-deoxycytidine [PMID 16367923, 17384664, 17923031, 21515334]; 8-Br-cAMP [PMID 16997883]; Arsenic Trioxide [PMID 26705709]; acetylsalicylic acid [PMID 11906190]; aflatoxin B1 [PMID 27153756]; belinostat [PMID 26272509]; benzo[a]pyrene [PMID 27901495]; deguelin [PMID 19861542]; dexamethasone [PMID 16997883]; dorsomorphin [PMID 27188386]; entinostat [PMID 26272509, 27188386]; formaldehyde [PMID 23649840]; isotretinoin [PMID 20436886]; p-chloromercuribenzoic acid [PMID 26272509, 27188386]; perfluorononanoic acid [PMID 25812627]; perfluorooctanoic acid [PMID 25812627]; sporidesmin A [PMID 28193462]; trichostatin A [PMID 17923031, 24935251]; valproic acid [PMID 23179753, 24383497, 24935251, 25979313, 26272509, 27188386 and 1 more].